microRNA: hsa-miR-4420
Species: Homo sapiens
Database: miRTarBase
Content: experimentally tested microRNA to target interactions; genes are those of the organism named

Weak evidence from HITS-CLIP, PMID 19536157 (10):
FSTL1, GPR132, INSYN2B, PCMTD1, PDIK1L, SH2D1A, SLC2A11, SLC5A12, SPOUT1, ZNF460

Weak evidence from HITS-CLIP, PMID 23313552 (8):
CD164, CFAP107, CLIC4, EDEM3, MIDEAS, MRPS25, RIMKLB, SLCO3A1

Weak evidence from HITS-CLIP, PMID 23824327 (15):
LONRF2, STYK1, ZIC4, ABCG8, RHOBTB3, PLCG2, ZNF398, SLC35G3, CILP2, GLUL, FAM124A, GABRB1, DNAH8, FBXL20, CNDP1

Weak evidence from HITS-CLIP, PMID 27418678 (1):
NSL1

Weak evidence from PAR-CLIP, PMID 20371350 (1):
- RPL7L1 (ribosomal protein L7 like 1)

Weak evidence from PAR-CLIP, PMID 21572407 (6):
- CLTA (clathrin light chain A)
- GFPT1 (glutamine--fructose-6-phosphate transaminase 1)
- RAP2C (RAP2C, member of RAS oncogene family)
- SKI (SKI proto-oncogene)
- SRSF11 (serine and arginine rich splicing factor 11)
- ZNF543 (zinc finger protein 543)

Weak evidence from PAR-CLIP, PMID 22012620 (6):
IYD, FBXO47, NRL, ADARB2, OTUB2, MKNK2

Weak evidence from PAR-CLIP, PMID 22100165 (3):
- ASB4 (ankyrin repeat and SOCS box containing 4)
- OSMR (oncostatin M receptor)
- SOWAHB (sosondowah ankyrin repeat domain family member B)

Weak evidence from PAR-CLIP, PMID 23446348 (6):
- ARL5B (ARF like GTPase 5B)
- MAPK1 (mitogen-activated protein kinase 1)
- PPP1R14C (protein phosphatase 1 regulatory inhibitor subunit 14C)
- QKI (QKI, KH domain containing RNA binding)
- SCUBE1 (signal peptide, CUB domain and EGF like domain containing 1)
- ZNF644 (zinc finger protein 644)

Weak evidence from PAR-CLIP, PMID 23592263 (1):
TSR1

Weak evidence from PAR-CLIP, PMID 23708386 (1):
SPPL3

Weak evidence from PAR-CLIP, PMID 24398324 (1):
- CSNK1G1 (casein kinase 1 gamma 1)

Weak evidence from PAR-CLIP, PMID 26701625 (3):
- GTF2F1 (general transcription factor IIF subunit 1)
- RBM20 (RNA binding motif protein 20)
- SLC37A2 (solute carrier family 37 member 2)

Weak evidence from PAR-CLIP, PMID 27292025 (3):
- AGO2 (argonaute RISC catalytic component 2)
- APOBEC4 (apolipoprotein B mRNA editing enzyme catalytic polypeptide like 4)
- PHB2 (prohibitin 2)
